Pathway figure: Metabolic pathway of tamoxifen
Paper: Genetic Variation in CYP2B6, UGT1A4 and Sulfotransferases Is Associated with Disease-Free Survival in South African Breast Cancer Patients Treated with Tamoxifen. Bianca Kruger, et al. J Pers Med. 2026 Apr;16(4). PMC13117320, F1
Candidate Homo sapiens genes, from OCR of the figure and alias matching: UGT1A4, CYP2D6, CYP2B6, CYP2C9, CYP2C19, CYP3A4, UGT1A8, UGT1A10, UGT2B15, SULT1A1, SULT2A1

Caption: Metabolic pathway of tamoxifen. Major pathways of phase I metabolism via cytochrome P450 enzymes (in black box) are indicated with bold arrows. Important phase I and II enzymes are listed with primary enzymes in bold
